beta-N-acetylglucosaminylglycopeptide beta-1,4-galactosyltransferase
Rhea reaction RHEA:22932

Enzyme classification: EC 2.4.1.38, beta-N-acetylglucosaminylglycopeptide beta-1,4-galactosyltransferase
Equation: an N-acetyl-beta-D-glucosaminyl derivative + UDP-alpha-D-galactose = a beta-D-galactosyl-(1->4)-N-acetyl-beta-D-glucosaminyl derivative + UDP + H(+)
Participants:
- an N-acetyl-beta-D-glucosaminyl derivative [N-acetyl-β-D-glucosaminide]: CHEBI:61631; formula C8H14NO6R, charge 0; SMILES *O[C@@H]1O[C@H](CO)[C@@H](O)[C@H](O)[C@H]1NC(C)=O
- UDP-alpha-D-galactose [UDP-α-D-galactose(2−)]: CHEBI:66914; formula C15H22N2O17P2, charge -2; SMILES O=c1ccn([C@@H]2O[C@H](COP(=O)([O-])OP(=O)([O-])O[C@H]3O[C@H](CO)[C@H](O)[C@H](O)[C@H]3O)[C@@H](O)[C@H]2O)c(=O)[nH]1
- a beta-D-galactosyl-(1->4)-N-acetyl-beta-D-glucosaminyl derivative [β-D-galactosyl-(1→4)-N-acetyl-β-D-glucosaminide]: CHEBI:133507; formula C14H24NO11R, charge 0; SMILES *O[C@@H]1O[C@H](CO)[C@@H](O[C@@H]2O[C@H](CO)[C@H](O)[C@H](O)[C@H]2O)[C@H](O)[C@H]1NC(C)=O
- UDP [UDP(3−)]: CHEBI:58223; formula C9H11N2O12P2, charge -3; SMILES O=c1ccn([C@@H]2O[C@H](COP(=O)([O-])OP(=O)([O-])[O-])[C@@H](O)[C@H]2O)c(=O)[nH]1
- H(+) [hydron]: CHEBI:15378; formula H, charge 1; SMILES [H+]
Reaction SMILES (left to right): *O[C@@H]1O[C@H](CO)[C@@H](O)[C@H](O)[C@H]1NC(C)=O.O=C1C=CN([C@@H]2O[C@H](COP(=O)([O-])OP(=O)([O-])O[C@H]3O[C@H](CO)[C@H](O)[C@H](O)[C@H]3O)[C@@H](O)[C@H]2O)C(=O)N1>>*O[C@@H]1O[C@H](CO)[C@@H](O[C@@H]2O[C@H](CO)[C@H](O)[C@H](O)[C@H]2O)[C@H](O)[C@H]1NC(C)=O.O=C1C=CN([C@@H]2O[C@H](COP(=O)([O-])OP(=O)([O-])[O-])[C@@H](O)[C@H]2O)C(=O)N1.[H+]
Status: approved, chemically balanced.
Gene Ontology function: GO:0003831 beta-N-acetylglucosaminylglycopeptide beta-1,4-galactosyltransferase activity
Cross-references: MetaCyc 2.4.1.38-RXN; KEGG R04495
General form of 4 reaction(s):
- N(4)-{beta-D-GlcNAc-(1->2)-[beta-D-GlcNAc-(1->4)]-alpha-D-Man-(1->3)-[beta-D-GlcNAc-(1->2)-[beta-D-GlcNAc-(1->6)]-alpha-D-Man-(1->6)]-beta-D-Man-(1->4)-beta-D-GlcNAc-(1->4)-beta-D-GlcNAc}-L-asparaginyl-[protein] + 4 UDP-alpha-D-galactose = N(4)-{beta-D-Gal-(1->4)-beta-D-GlcNAc-(1->2)-[beta-D-Gal-(1->4)-beta-D-GlcNAc-(1->4)]-alpha-D-Man-(1->3)-[beta-D-Gal-(1->4)-beta-D-GlcNAc-(1->2)-[beta-D-Gal-(1->4)-beta-D-GlcNAc-(1->6)]-alpha-D-Man-(1->6)]-beta-D-Man-(1->4)-beta-D-GlcNAc-(1->4)-beta-D-GlcNAc}-L-asparaginyl-[protein] + 4 UDP + 4 H(+) (RHEA:56260)
- a 3-O-{beta-D-galactosyl-(1->3)-[N-acetyl-beta-D-glucosaminyl-(1->6)]-N-acetyl-alpha-D-galactosaminyl}-L-threonyl-[protein] + UDP-alpha-D-galactose = a 3-O-{beta-D-Gal-(1->4)-beta-D-GlcNAc-(1->6)-[beta-D-Gal-(1->3)]-alpha-D-GalNAc}-L-threonyl-[protein] + UDP + H(+) (RHEA:82127)
- an N(4)-{alpha-Neu5Ac-(2->6)-beta-D-Gal-(1->4)-beta-D-GlcNAc-(1->2)-alpha-D-Man-(1->3)-[beta-D-GlcNAc-(1->3)-beta-D-Gal-(1->4)-beta-D-GlcNAc-(1->2)-alpha-D-Man-(1->6)]-beta-D-Man-(1->4)-beta-D-GlcNAc-(1->4)-beta-D-GlcNAc}-L-asparaginyl-[protein] + UDP-alpha-D-galactose = an N(4)-{alpha-Neu5Ac-(2->6)-beta-D-Gal-(1->4)-beta-D-GlcNAc-(1->2)-alpha-D-Man-(1->3)-[beta-D-Gal-(1->4)-beta-D-GlcNAc-(1->3)-beta-D-Gal-(1->4)-beta-D-GlcNAc-(1->2)-alpha-D-Man-(1->6)]-beta-D-Man-(1->4)-beta-D-GlcNAc-(1->4)-beta-D-GlcNAc}-L-asparaginyl-[protein] + UDP + H(+) (RHEA:82967)
- a beta-D-Gal-(1->4)-beta-D-GlcNAc-(1->3)-[beta-D-GlcNAc-(1->6)]-beta-D-Gal-(1->4)-N-acetyl-beta-D-GlcNAc derivative + UDP-alpha-D-galactose = a beta-D-Gal-(1->4)-beta-D-GlcNAc-(1->3)-[beta-D-Gal-(1->4)-beta-D-GlcNAc-(1->6)]-beta-D-Gal-(1->4)-N-acetyl-beta-D-GlcNAc derivative + UDP + H(+) (RHEA:84999)

Enzymes curated in Swiss-Prot (13 proteins, 6 organisms):
- Bos taurus (Bovine): B4GALT1, Beta-1,4-galactosyltransferase 1 (P08037; physiological direction left-to-right; experimental; PMID:9405390); B4GALT3, Beta-1,4-galactosyltransferase 3 (Q5EA87; physiological direction left-to-right; by similarity)
- Homo sapiens (Human): B4GALT3, Beta-1,4-galactosyltransferase 3 (O60512; physiological direction left-to-right; experimental; PMID:11588157, PMID:9405390); B4GALT2, Beta-1,4-galactosyltransferase 2 (O60909; physiological direction left-to-right; experimental; PMID:9405390); B4GALT1, Beta-1,4-galactosyltransferase 1 (P15291; physiological direction left-to-right; experimental; PMID:16157350, PMID:29133956, PMID:37632720, PMID:38321209)
- Cricetulus griseus (Chinese hamster) (Cricetulus barabensis griseus): B4GALT3, Beta-1,4-galactosyltransferase 3 (Q80WN8; physiological direction left-to-right; by similarity); B4GALT2, Beta-1,4-galactosyltransferase 2 (Q80WN9; physiological direction left-to-right; by similarity)
- Mus musculus (Mouse): B4galt1, Beta-1,4-galactosyltransferase 1 (P15535; physiological direction left-to-right; by similarity); B4galt3, Beta-1,4-galactosyltransferase 3 (Q91YY2; physiological direction left-to-right; by similarity); B4galt2, Beta-1,4-galactosyltransferase 2 (Q9Z2Y2; physiological direction left-to-right; by similarity)
- Pongo abelii (Sumatran orangutan) (Pongo pygmaeus abelii): B4GALT3, Beta-1,4-galactosyltransferase 3 (Q5NVN3; physiological direction left-to-right; by similarity)
- Rattus norvegicus (Rat): B4galt1, Beta-1,4-galactosyltransferase 1 (P80225; physiological direction left-to-right; by similarity); B4galt3, Beta-1,4-galactosyltransferase 3 (Q6P768; physiological direction left-to-right; by similarity)

Literature: PMID:6816588, PMID:3932335, PMID:6784450
